Pathway: gluconeogenesis
Organism: Chlorobium limicola

Class: Carbohydrate biosynthesis

Member: Phosphoenolpyruvate carboxykinase [GTP], gene pckG, UniProt Q08262, EC 4.1.1.32
  oxaloacetate + GTP = phosphoenolpyruvate + GDP + CO2 [RHEA:10388]
  Cofactors: Mn(2+)
  Location: Cytoplasm
  Evidence for the pathway: by sequence model
